Reaction: Betaine <-> Betaine (SABIO-RK)

Arabidopsis thaliana: enzyme, PROT1 (P92961). Source: The AtProT family. Compatible solute transporters with similar substrate specificity but differential expression patterns (PMID 15618414).
  - Betaine => Betaine; recombinant; pH 4.5, 30 °C; Km(Betaine) 0.000115 ± 9e-06 M
Arabidopsis thaliana: enzyme, PROT2 (P92962). Source: The AtProT family. Compatible solute transporters with similar substrate specificity but differential expression patterns (PMID 15618414).
  - Betaine => Betaine; recombinant; pH 4.5, 30 °C; Km(Betaine) 0.000267 ± 1.8e-05 M
Arabidopsis thaliana: enzyme, PROT3 (Q9SJP9). Source: The AtProT family. Compatible solute transporters with similar substrate specificity but differential expression patterns (PMID 15618414).
  - Betaine => Betaine; recombinant; pH 4.5, 30 °C; Km(Betaine) 0.00029 ± 2.7e-05 M
Enterococcus faecalis:
  - Betaine => Betaine; concentration(Betaine) 1e-06 to 0.0005 M, Km(Betaine) 3.3e-06 M, Vmax 2.167e-06 mol s^-1 g^-1, concentration(NaCl) 0.5 M
Listeria monocytogenes: enzyme, gbuB (Q9RR45). Source: Osmotic and chill activation of glycine betaine porter II in Listeria monocytogenes membrane vesicles (PMID 10762257).
  - Betaine => Betaine; activated by Sucrose; 30 °C; concentration(Sucrose) 0.506 M, concentration(Betaine) 1e-06 to 2e-05 M, Vmax 6.217e-08 ± 1e-09 mol s^-1 g^-1, Km(Betaine) 2.9e-06 ± 1e-07 M
  - Betaine => Betaine; activated by KCl; 30 °C; Vmax 3.667e-08 ± 3.333e-09 mol s^-1 g^-1, concentration(Betaine) 1e-06 to 2e-05 M, Km(Betaine) 1.2e-06 ± 1e-07 M
  - Betaine => Betaine; 4 °C; Vmax 4.667e-10 ± 4e-11 mol s^-1 g^-1, Km(Betaine) 1.57e-05 ± 3e-07 M, concentration(Betaine) 1e-06 to 3e-05 M
Listeria monocytogenes: enzyme, betL (Q9X4A5). Source: Identification and disruption of BetL, a secondary glycine betaine transport system linked to the salt tolerance of Listeria monocytogenes LO28 (PMID 10224004).
  - Betaine => Betaine; rate law Michaelis-Menten; recombinant; 37 °C; Vmax 2.233e-06 mol s^-1 g^-1, concentration(Betaine) 2e-07 to 1e-05 M, Km(Betaine) 7.9e-06 M